SynGO synapse annotation of C1ql2
Organism: Mus musculus
Type: Gene Ontology causal activity model
Rationale: In Fig. 1C postembedding immunogold EM localizes endogenous C1ql2 in WT MF-CA3 synapses to the synaptic cleft and the presynaptic membrane. In Fig 1D Super-resolution structured illumination (SIM) microscopy is used to localize C1ql2 between presynaptic Bassoon and postsynaptic PSD-95 immunoreactivities.. Experimental description: Endogenous C1ql2, C1ql3, and GluK2/3 immunoreactivities in WT hippocampus. Arrows indicate CA3 stratum lucidum. Insets show immunoreactivity in mice lacking a corresponding gene to confirm antibody specificity. (Legend Fig. 1A, p. 754)
Gene products: C1ql2

Annotated activities:
1. activity of C1ql2 [electron microscopy, immunodetection assay, super-resolution microscopy: PMID 27133466]
   occurs in: synaptic cleft (part of hippocampal mossy fiber to CA3 synapse) [PMID 27133466]